MNXR196525: reaction in the MetaNetX namespace

Reaction: (E)-cinnamoyl-CoA (MNXM1372622) + a reduced two electron carrier (MNXM36) = 3-phenylpropanoyl-CoA (MNXM8128) + Acceptor (MNXM8975)
Not balanced or not checked.
Compounds:
- (E)-cinnamoyl-CoA (MNXM1372622; chebi:57252), C30H38N7O17P3S, charge -4, SMILES CC(C)(COP(=O)([O-])OP(=O)([O-])OC[C@H]1O[C@@H](N2C=NC3=C2N=CN=C3N)[C@H](O)[C@@H]1OP(=O)([O-])[O-])[C@@H](O)C(=O)NCCC(=O)NCCSC(=O)/C=C/C1=CC=CC=C1
- a reduced two electron carrier (MNXM36; metacycM:Donor-H2), H4*, charge 0, SMILES [H][*]([H])([H])[H]
- 3-phenylpropanoyl-CoA (MNXM8128; chebi:85676), C30H40N7O17P3S, charge -4, SMILES CC(C)(COP(=O)([O-])OP(=O)([O-])OC[C@H]1O[C@@H](N2C=NC3=C2N=CN=C3N)[C@H](O)[C@@H]1OP(=O)([O-])[O-])[C@@H](O)C(=O)NCCC(=O)NCCSC(=O)CCC1=CC=CC=C1
- Acceptor (MNXM8975; keggC:C00028)
EC numbers: 1.3.1

The same reaction in each source database:
- MetaCyc R242-RXN: 3-phenylpropanoyl-CoA + an oxidized electron carrier => (E)-cinnamoyl-CoA + a reduced two electron carrier
